Spironolactone
Xenopus laevis, Comparative Toxicogenomics Database, MeSH D013148

Interactions in context:
- Spironolactone inhibits the reaction [[6-fluorotestosterone co-treated with Norgestrel] binds to and results in increased activity of AR.L protein] (PMID 33049310)
- Spironolactone binds to and results in increased activity of ESR2.L protein (PMID 33049310)
